cytochrome c oxidase subunit II
KEGG ortholog K02275
Symbol: coxB, ctaC
EC: 7.1.1.9

Pathways
* Oxidative phosphorylation (map00190)
* Metabolic pathways (map01100)

Modules
* Cytochrome c oxidase, prokaryotes (M00155)

Functional classification
* Enzymes > 7. Translocases > 7.1  Catalysing the translocation of protons > 7.1.1  Linked to oxidoreductase reactions > 7.1.1.9  cytochrome-c oxidase

Genes in model organisms
* Bacillus subtilis subsp. subtilis 168: ctaC
* Mycobacterium tuberculosis H37Rv: ctaC
* Pseudomonas aeruginosa PAO1: coxB
* Synechocystis sp. PCC 6803: ctaC

Cross-references
* COG: COG1622
* GO: 0004129
* TC: 3.D.4.2 3.D.4.4 3.D.4.6

References
* Schmetterer G et al. The coxBAC operon encodes a cytochrome c oxidase required for heterotrophic growth in the cyanobacterium Anabaena variabilis strain ATCC 29413. J Bacteriol 183:6429-34 (2001) doi:10.1128/JB.183.21.6429-6434.2001
* Quirk PG et al. Cloning of the cta operon from alkaliphilic Bacillus firmus OF4 and characterization of the pH-regulated cytochrome caa3 oxidase it encodes. J Biol Chem 268:678-85 (1993) PMID:7678007
